C1b-C2b:*-*:C1b+C2b-C2b+C1c; C1b-C2b:*-*:C1b+C2c-C2b+C2c; C2b-C1c:*-O2a:C1b+C2c-C2b+C1d; C2c-C1d:*-O1a:C1a+C1a+C2b-C1a+C1a+C1c
KEGG reaction class RC01969 (atom-type changes at the reaction centre, the different atoms and the matched atoms)

Substrate-product pairs
gamma-Carotene / (2'S)-Deoxymyxol 2'-(2,4-di-O-methyl-alpha-L-fucoside)
gamma-Carotene / (2'S)-Deoxymyxol 2'-alpha-L-fucoside

Reactions
gamma-Carotene <=> (2'S)-Deoxymyxol 2'-alpha-L-fucoside (R07555)
gamma-Carotene <=> (2'S)-Deoxymyxol 2'-(2,4-di-O-methyl-alpha-L-fucoside) (R07852)

Pathways
Carotenoid biosynthesis (rn00906)
Biosynthesis of secondary metabolites (rn01110)
